Flavonoid biosynthesis in Gossypium hirsutum (Upland cotton) (Gossypium mexicanum)

Class: Secondary metabolite biosynthesis

Member: Chalcone--flavanone isomerase, gene CHI, UniProt A2IBF8, EC 5.5.1.6
  a chalcone = a flavanone.
